# 1-O-sinapoyl-beta-D-glucose:cyanidin-3-O-beta-D-glucoside 5-O-beta-D-glucosyltransferase
KEGG reaction R10261

## Equation
1-O-Sinapoyl-beta-D-glucose + Cyanidin 3-O-glucoside <=> Sinapate + Cyanidin 3,5-O-diglucoside

## Compounds
* Sinapate (C00482, C11H12O5)
* 1-O-Sinapoyl-beta-D-glucose (C01175, C17H22O10)
* Cyanidin 3-O-glucoside (C08604, C21H21O11)
* Cyanidin 3,5-O-diglucoside (C08639, C27H31O16)

## Substrate-product pairs
* Cyanidin 3-O-glucoside / Cyanidin 3,5-O-diglucoside (RC00171)
* Sinapate / 1-O-Sinapoyl-beta-D-glucose (RC00523)

## Pathways
* Anthocyanin biosynthesis (map00942)

## Enzymes
* cyanidin 3-O-glucoside 5-O-glucosyltransferase (acyl-glucose) (EC 2.4.1.299)

## Orthologs
* cyanidin 3-O-glucoside 5-O-glucosyltransferase (acyl-glucose) (AA5GT, K17194)

## Cross-references
* RHEA: 35430
